2-isopropylmalate synthase (LEU4, YNL104C, UniProt P06208); also called Alpha-IPM synthase, Alpha-isopropylmalate synthase

Organism: Saccharomyces cerevisiae S288C
EC: 2.3.3.13
Location: Mitochondrion. Cytoplasm
General function: Involved in 2-isopropylmalate synthase activity
Specific function: Catalyzes the condensation of the acetyl group of acetyl-CoA with 3-methyl-2-oxobutanoate (2-oxoisovalerate) to form 3-carboxy-3-hydroxy-4-methylpentanoate (2-isopropylmalate)

Reactions
2-Isopropylmalic acid + Coenzyme A <=> Acetyl-CoA + water + Alpha-Ketoisovaleric acid
Acetyl-CoA + Alpha-Ketoisovaleric acid + water => 2-Isopropylmalic acid + hydron + Coenzyme A

Pathways
Pyruvate metabolism (PW002447); Pyruvate metabolism (ec00620); Valine, leucine and isoleucine biosynthesis (ec00290)

Metabolites
Coenzyme A; 2-Isopropylmalic acid; Acetyl-CoA; Alpha-Ketoisovaleric acid; hydron; water

Gene Ontology
Function: transferase activity; transferase activity, transferring acyl groups; transferase activity, transferring acyl groups, acyl groups converted into alkyl on transfer; 2-isopropylmalate synthase activity; catalytic activity
Process: metabolic process; cellular metabolic process; cellular amino acid and derivative metabolic process; cellular amino acid metabolic process; organic acid metabolic process; oxoacid metabolic process; carboxylic acid metabolic process; branched chain family amino acid metabolic process; leucine metabolic process; leucine biosynthetic process

References
PMID 2420798, PMID 8701612, PMID 9169873, PMID 8446029, PMID 3275644, PMID 14562106